KRTAP19-7 (Homo sapiens): relations recorded in Comparative Toxicogenomics Database

KRTAP19-7 is affected by benzo[a]pyrene [PMID 27901495]; bisphenol F [PMID 31601247]; fulvestrant [PMID 31601247]; rotenone [PMID 29955902].